fusarinine C + 3 H2O = 3 fusarinine + Fe(3+)
Rhea reaction RHEA:82339

Participants:
- fusarinine C [fusarinine C (+3)]: CHEBI:232293; formula C33H54FeN6O12, charge 3; SMILES C/C1=C/C2=[O+][Fe-3]3456ON(CCC[C@H]([NH3+])C(=O)OCC1)C(=[O+]3)/C=C(/C)CCOC(=O)[C@@H]([NH3+])CCCN(O4)C(=[O+]5)/C=C(/C)CCOC(=O)[C@@H]([NH3+])CCCN2O6
- 3 x H2O [water]: CHEBI:15377; formula H2O, charge 0; SMILES O
- 3 x fusarinine [fusarinine zwitterion]: CHEBI:232308; formula C11H20N2O5, charge 0; SMILES C/C(=C/C(=O)N(O)CCC[C@H]([NH3+])C(=O)[O-])CCO
- Fe(3+) [iron(3+)]: CHEBI:29034; formula Fe, charge 3; SMILES [Fe+3]
Reaction SMILES (left to right): C/C1=C/C2=[O+]/[Fe-3]3456ON(CCC[C@H]([NH3+])C(=O)OCC1)C(=[O+]3)/C=C(/C)CCOC(=O)[C@@H]([NH3+])CCCN(O4)C(=[O+]\5)/C=C(/C)CCOC(=O)[C@@H]([NH3+])CCCN2O6.[H]O[H].[H]O[H].[H]O[H]>>C/C(=C/C(=O)N(O)CCC[C@H]([NH3+])C(=O)[O-])CCO.C/C(=C/C(=O)N(O)CCC[C@H]([NH3+])C(=O)[O-])CCO.C/C(=C/C(=O)N(O)CCC[C@H]([NH3+])C(=O)[O-])CCO.[Fe+3]
Status: approved, chemically balanced.

Enzymes curated in Swiss-Prot (1 proteins, 1 organisms):
- Aspergillus fumigatus (strain ATCC MYA-4609 / CBS 101355 / FGSC A1100 / Af293) (Neosartorya fumigata): sidJ, Fusarinine C esterase sidJ (Q4WF56; physiological direction left-to-right; experimental; PMID:30070018)

Literature: PMID:30070018, PMID:24038704
